Organism: Mus musculus
Source: CORUM 5.0

Subunits:
Dcdc2
Dvl3

Complex: Dcdc2-Dvl3 complex